MNXR163622: L-proline--[L-prolyl-carrier protein] ligase

Reaction: L-proline + H(+) + ATP = diphosphate + (L-Prolyl)adenylate
Mass and charge balanced.
Compounds:
- L-proline (MNXM114; chebi:60039), C5H9NO2, charge 0, SMILES O=C([O-])[C@@H]1CCC[NH2+]1
- H(+) (MNXM1; mnx:PROTON), H, charge 1, SMILES [H+]
- ATP (MNXM3; chebi:30616), C10H12N5O13P3, charge -4, SMILES NC1=NC=NC2=C1N=CN2[C@@H]1O[C@H](COP(=O)([O-])OP(=O)([O-])OP(=O)([O-])[O-])[C@@H](O)[C@H]1O
- diphosphate (MNXM11; chebi:33019), HO7P2, charge -3, SMILES [H]OP(=O)([O-])OP(=O)([O-])[O-]
- (L-Prolyl)adenylate (MNXM814648; keggC:C20656), C15H21N6O8P, charge 0, SMILES NC1=NC=NC2=C1N=CN2[C@@H]1O[C@H](COP(=O)(O)OC(=O)[C@@H]2CCCN2)[C@@H](O)[C@H]1O
EC numbers: 6.2.1.53 (L-proline--[L-prolyl-carrier protein] ligase)

The same reaction in each source database:
- KEGG R12056: ATP + L-Proline <=> Diphosphate + (L-Prolyl)adenylate
- MetaCyc RXN-19079: L-proline + ATP + H+ => (L-prolyl)adenylate + diphosphate
- ModelSEED rxn43042: ATP + L-Proline = PPi + (L-prolyl)adenylate
